Regulon: Rcas_2304 regulon
Organism: Roseiflexus sp. RS-1
Source: RegPrecise 3
Regulator type: Transcription factor
Size: 3 genes in 1 operons
Method: comparative genomics reconstruction; positions are relative to the first gene's start codon
Biological process: Amino acid utilization
Regulator family: GntR/Others
Regulator locus tag: RoseRS_1545
Regulog: Rcas_2304 - Chloroflexia

Regulated operons:
Operon Rcas_2304-Rcas_2303-Rcas_2302
  Site: AGAAATTATAAAAATCTCC at -228 (score 6.4)
  Rcas_2304 (RoseRS_1545): Transcriptional regulator, GntR family
  Rcas_2303 (RoseRS_1544): Putative branched-chain amino acid transporter substrate-binding protein
  Rcas_2302 (RoseRS_1543): High-affinity branched-chain amino acid transport system permease protein LivH (TC 3.A.1.4.1)
